Organism: Caulobacter vibrioides (strain NA1000 / CB15N) (Caulobacter crescentus)

Sub-pathway: quinolinate from iminoaspartate
Step 1 of 1: Quinolinate synthase, gene nadA (CCNA_03006), UniProt B8H2F3, EC 2.5.1.72
  iminosuccinate + dihydroxyacetone phosphate => quinolinate + phosphate + 2 H2O + H(+) [RHEA:25888]
  Cofactors: [4Fe-4S] cluster
  Location: Cytoplasm
  Evidence for the pathway: by sequence model

Pathway: NAD(+) biosynthesis (cofactor biosynthesis) in Caulobacter vibrioides (strain NA1000 / CB15N) (Caulobacter crescentus).
